ZNF624: pathway-derived functional interactions
Reactome functional interaction network. Organism: Homo sapiens.

ZNF624 is acted on by [expression control] NR3C1.